A drug

[Properties]
* Formula: C41H64O13
* Exact mass: 764.4347
* Mol weight: 764.94
* Source: Digitalis purpurea

[Efficacy]
* Cardiotonic

[Targets]
* ATP1A

[Pathways of the targets]
* Cardiac muscle contraction (hsa04260)
* Adrenergic signaling in cardiomyocytes (hsa04261)

[Metabolism]
* Enzyme: CYP3A
* Transporter: ABCB1

[Class]
* Cardiovascular agent
* DG01703  Cardiotonic
* DG01698  Cardiac glycoside
* DG01697  Digitalis cardiac glycoside
* Metabolizing enzyme substrate
* DG01633  CYP3A/CYP3A4 substrate
* Transporter substrate
* DG01665  ABCB1 substrate

This drug is Digitoxin (JAN/USP/INN).
KEGG drug D00297
Also called: Crystodigin (TN)

[Classification]
* Anatomical Therapeutic Chemical (ATC) classification > C CARDIOVASCULAR SYSTEM > C01 CARDIAC THERAPY > C01A CARDIAC GLYCOSIDES > C01AA Digitalis glycosides > C01AA04 Digitoxin
* Drug groups > Cardiovascular agent > DG01703  Cardiotonic > DG01698  Cardiac glycoside > DG01697  Digitalis cardiac glycoside
* Drug groups > Metabolizing enzyme substrate > DG01633  CYP3A/CYP3A4 substrate
* Drug groups > Transporter substrate > DG01665  ABCB1 substrate
* Target-based classification of drugs > Enzymes > Hydrolases (EC3) > ATPase > ATP1A
* Drug metabolizing enzymes and transporters [br08309.html] > Drug metabolizing enzymes
* Drug metabolizing enzymes and transporters [br08309.html] > Drug transporters

[Comment]
* First extracted from the leaves of Digitalis purpurea
* Digitalis glycoside
* Same as: C06955
* ATC code: C01AA04

[Cross-references]
* CAS: 71-63-6
* PubChem: 7847363
* PDB-CCD: F9R[PDBj]
* LigandBox: D00297
* NIKKAJI: J8.586C
